MNXR167779: reaction in the MetaNetX namespace

Reaction: tetradecanedioyl-CoA + diphosphate + AMP = ATP + CoA + tetradecanedioate
Mass and charge balanced.
Compounds:
- tetradecanedioyl-CoA (MNXM1101949; chebi:77084), C35H55N7O19P3S, charge -5, SMILES CC(C)(COP(=O)([O-])OP(=O)([O-])OC[C@H]1O[C@@H](N2C=NC3=C2N=CN=C3N)[C@H](O)[C@@H]1OP(=O)([O-])[O-])[C@@H](O)C(=O)NCCC(=O)NCCSC(=O)CCCCCCCCCCCCC(=O)[O-]
- diphosphate (MNXM11; chebi:33019), HO7P2, charge -3, SMILES [H]OP(=O)([O-])OP(=O)([O-])[O-]
- AMP (MNXM728294; chebi:456215), C10H12N5O7P, charge -2, SMILES NC1=NC=NC2=C1N=CN2[C@@H]1O[C@H](COP(=O)([O-])[O-])[C@@H](O)[C@H]1O
- ATP (MNXM3; chebi:30616), C10H12N5O13P3, charge -4, SMILES NC1=NC=NC2=C1N=CN2[C@@H]1O[C@H](COP(=O)([O-])OP(=O)([O-])OP(=O)([O-])[O-])[C@@H](O)[C@H]1O
- CoA (MNXM727276; chebi:57287), C21H32N7O16P3S, charge -4, SMILES CC(C)(COP(=O)([O-])OP(=O)([O-])OC[C@H]1O[C@@H](N2C=NC3=C2N=CN=C3N)[C@H](O)[C@@H]1OP(=O)([O-])[O-])[C@@H](O)C(=O)NCCC(=O)NCCS
- tetradecanedioate (MNXM83842; chebi:76281), C14H24O4, charge -2, SMILES O=C([O-])CCCCCCCCCCCCC(=O)[O-]

The same reaction in each source database:
- Rhea 40291: tetradecanedioate + ATP + CoA = tetradecanedioyl-CoA + AMP + diphosphate
